Organism: Leptospira interrogans serogroup Icterohaemorrhagiae serovar Lai (strain 56601)

Sub-pathway: 2-oxobutanoate from pyruvate
Step 1 of 3: (R)-citramalate synthase CimA, gene cimA (LA_2350), UniProt Q8F3Q1, EC 2.3.3.21
  pyruvate + acetyl-CoA + H2O => (3R)-citramalate + CoA + H(+) [RHEA:19045] PMID:15292141, PMID:18498255, PMID:19351325
  Cofactors: Mn(2+)
  Regulation: Regulated by the end-product isoleucine via a feedback inhibition. The binding of isoleucine has inhibitory effects on the binding of both pyruvate and acetyl-CoA. May act via conformational change of the dimer interface of the regulatory domain, leading to inhibition of the catalytic reaction.
  Function: Catalyzes the condensation of pyruvate and acetyl-coenzyme A to form (R)-citramalate (PubMed:15292141, PubMed:18498255, PubMed:19351325). Shows strict substrate specificity for pyruvate. Cannot use alpha-ketoisovalerate, alpha-ketobutyrate, alpha-ketoisocaproate, alpha-ketoglutarate or glyoxylate (PubMed:15292141, PubMed:18498255).
  Evidence for the pathway: experimental (PMID:15292141)

Sub-pathway: L-isoleucine from 2-oxobutanoate
Step 2 of 4: Ketol-acid reductoisomerase (NADP(+)), gene ilvC (LA_4242), UniProt Q8EYH2, EC 1.1.1.86
  (2R)-2,3-dihydroxy-3-methylbutanoate + NADP(+) = (2S)-2-acetolactate + NADPH + H(+) [RHEA:22068]
  (2R,3R)-2,3-dihydroxy-3-methylpentanoate + NADP(+) = (S)-2-ethyl-2-hydroxy-3-oxobutanoate + NADPH + H(+) [RHEA:13493]
  Cofactors: Mg(2+)
  Function: Involved in the biosynthesis of branched-chain amino acids (BCAA). Catalyzes an alkyl-migration followed by a ketol-acid reduction of (S)-2-acetolactate (S2AL) to yield (R)-2,3-dihydroxy-isovalerate. In the isomerase reaction, S2AL is rearranged via a Mg-dependent methyl migration to produce 3-hydroxy-3-methyl-2-ketobutyrate (HMKB). In the reductase reaction, this 2-ketoacid undergoes a metal-dependent reduction by NADPH to yield (R)-2,3-dihydroxy-isovalerate.
  Evidence for the pathway: by sequence model
Step 3 of 4: Dihydroxy-acid dehydratase, gene ilvD (LA_2959), UniProt Q8F219, EC 4.2.1.9
  (2R)-2,3-dihydroxy-3-methylbutanoate => 3-methyl-2-oxobutanoate + H2O [RHEA:24809]
  (2R,3R)-2,3-dihydroxy-3-methylpentanoate => (S)-3-methyl-2-oxopentanoate + H2O [RHEA:27694]
  Cofactors: [2Fe-2S] cluster, Mg(2+)
  Evidence for the pathway: by sequence model

Pathway: L-isoleucine biosynthesis (amino-acid biosynthesis) in Leptospira interrogans serogroup Icterohaemorrhagiae serovar Lai (strain 56601).
